Text mining of the figure suggests these Homo sapiens genes: GRB2, FGFR1, MTOR, IGF1R, EGFR, KIT, LRP6, LRP5, CTNNB1, APC

Paper: PMC6549747
Pathway figure: Signaling pathways implicated in different categories of breast cancer
